Pharmacokinetic profile and multiorgan distribution of PF11
Pseudoginsenoside-F11: a comprehensive review of chemical structure, pharmacological activities, pharmacokinetics, and therapeutic potential. Chao Wu, et al. Front Pharmacol. 2026 May 28;17(NA). PMC13253224, F8

Pharmacokinetic profile and multiorgan distribution of PF11. Note: This schematic illustrates the pharmacokinetic journey of PF11 after oral dosing, including acid hydrolysis in the stomach, microbial metabolism in the intestine, key metabolic pathways (e.g., rhamnose cleavage, phase II conjugation), systemic absorption barriers (e.g., high hydrophilicity, P-gp efflux), and subsequent distribution to target organs (brain, kidney, lung, liver, and immune system) where it exerts biological effects, alongside critical pharmacokinetic parameters such as low bioavailability, extensive first-pass metabolism, and fecal/urinary excretion
